Cleavage and polyadenylation of pre-mRNA

Organism: Plasmodium falciparum 3D7
Source: Malaria Parasite Metabolic Pathways (MPMP)

Roles in the map and the genes that fill them:
- CFI: PF3D7_0109200 (cleavage and polyadenylation specificity factor subunit 5); PF3D7_0403700 (pre-mRNA-splicing factor CLF1, putative); PF3D7_1420000 (splicing factor 3B subunit 4, putative)
- CFII: PF3D7_0303100 (CLP1 P-loop domain-containing protein.); PF3D7_0821600 (polyribonucleotide 5'-hydroxyl-kinase clp1, putative)
- CPSF: PF3D7_0317700 (CPSF (cleavage and polyadenylation specific factor), subunit A, putative); PF3D7_0318600 (cleavage and polyadenylation specificity factor, putative); PF3D7_1419900 (YTH domain-containing protein 1, putative, YTH1); PF3D7_1438500 (cleavage and polyadenylation specificity factor subunit 3, putative)
- CStF: PF3D7_0620500 (cleavage stimulation factor subunit 1, putative); PF3D7_0933000 (cstf domain-containing protein, putative); PF3D7_1107300 (polyadenylate-binding protein-interacting protein 1, putative); PF3D7_1224300 (polyadenylate-binding protein 1, putative)
- PABII: PF3D7_0923900 (polyadenylate-binding protein 2, putative)
- PABIII: PF3D7_0629400 (polyadenylate-binding protein 3, putative)
- partial cstf domain-containing protein, putative: PF3D7_1028500
- poly(A) polymerase PAP (EC 2.7.7.19): PF3D7_0625600 (poly(A) polymerase PAP, putative)
- poly(A) polymerase PAP (EC 2.7.7.-): PF3D7_1232900 (nucleotidyltransferase, putative)
- symplekin: PF3D7_1218200 (symplekin domain-containing protein, putative)

Category: Genetic Information Processing > Transcription- Biogenesis of RNA
